Relations of Homo sapiens MISP3 in Comparative Toxicogenomics Database, through Pathway Commons
This database curates links between chemicals and genes. Its gene-to-gene pairs are inferred by rule, often only because both genes are linked to the same chemical, so the cited papers may not show a direct effect.

MISP3 has its expression controlled by TGFB1 [PMID 30165855].
MISP3 is affected by 17beta-estradiol [PMID 30165855, 31614463]; N(alpha)-methyl-L-tryptophan [PMID 31054353]; acrylamide [PMID 32763439]; benzo[a]pyrene [PMID 27901495]; cisplatin [PMID 27392435]; leflunomide [PMID 28988120].